MNXR120270: aldehyde dehydrogenase (NAD(+))

Reaction: NADH + 2 H(+) + (E)-hexadec-2-enoate = (2E)-hexadecenal + NAD(+) + H2O
Mass and charge balanced.
EC numbers: 1.2.1.3 (aldehyde dehydrogenase (NAD(+)))

The same reaction in each source database:
- MetaCyc RXN-16656: (2E)-hexadecenal + NAD+ + H2O => (2E)-hexadecenoate + NADH + 2 H+
- Rhea 36135: (2E)-hexadecenal + NAD(+) + H2O = (E)-hexadec-2-enoate + NADH + 2 H(+)
- ModelSEED rxn47320: H2O + NAD + 2-trans-Hexadecenal = NADH + 2 H+ + (E)-hexadec-2-enoic acid
